Examples of metabolic engineering for improved precursor pools
Engineered polyketides: Synergy between protein and host level engineering. Jesus F. Barajas, et al. Synth Syst Biotechnol. 2017 Sep;2(3):147-166. PMC5655351, F7

Examples of metabolic engineering for improved precursor pools. A) Overexpression of PCC for the conversion of propionyl-CoA to (2S)-methylmalonyl-CoA allowed for the production of 6-deoxyerythronolide B in bacteria that don't natively produce methylmalonyl-CoA (such as E. coli). B) Expression of the methoxymalonyl-ACP biosynthetic pathway in a platenolide producer generated a platenolide analog containing the methoxy moiety. C) Higher titers of mithramycin were achieved by increasing the precursor supply of malonyl-CoA and glucose-1-phosphate. Green boxes denote upregulated pathways and red cross marks denote downregulation or knockout pathways. D) Post-translational modification of apo-ACPs by PPTases generated active holo-ACPs which can activate FAS biosynthetic pathways in primary metabolism or PKS pathways in secondary metabolism.
